N-(2-cyclohexyloxy-4-nitrophenyl)methanesulfonamide (part 1 of 2)
Homo sapiens, Comparative Toxicogenomics Database, MeSH C080955

N-(2-cyclohexyloxy-4-nitrophenyl)methanesulfonamide results in decreased expression of mRNA:
- CCNK, PCLAF, TPX2 (PMID 11494140)
- ABCA1, CYP27A1 (PMID 19035488)
- CCND1, TP53 (PMID 29242151)
- PPARA, PPARG (PMID 11840453)
- ABCB1 (PMID 23466342)
- BCL2 (PMID 19056168)
- CYP19A1 (PMID 15964185)
- HGF (PMID 10807402)
- IL6 (PMID 17709599)
- MKI67 (PMID 27318970)
- PTGS2 (PMID 15155531)

N-(2-cyclohexyloxy-4-nitrophenyl)methanesulfonamide results in decreased expression of protein:
- CAT, CAV1, SOD2 (PMID 18848576)
- CCNB1, CCND1 (PMID 11504793)
- DDIT3, PTGER2 (PMID 17709599)
- ABCB1 (PMID 21745461)
- BCL2 (PMID 19056168)
- CYP27A1 (PMID 19035488)
- GATA6 (PMID 11861401)
- NFKBIA (PMID 12517972)
- PTGS2 (PMID 19014992)

N-(2-cyclohexyloxy-4-nitrophenyl)methanesulfonamide results in increased expression of mRNA:
- DNM2, FAT1, PCDH7, PDCD4, PDLIM5, PPFIA1 (PMID 11494140)
- ABCB1, ABCC1 (PMID 21745461)
- ALOX15 (PMID 11861401)
- BAX (PMID 19056168)
- CDKN1A (PMID 14567460)
- PAWR (PMID 10833474)
- PTGS2 (PMID 12517972)

N-(2-cyclohexyloxy-4-nitrophenyl)methanesulfonamide results in increased expression of protein:
- CDKN1A, CDKN1B (PMID 14567460)
- TNFRSF10A, TNFRSF10B (PMID 15572759)
- ALOX15 (PMID 10904086)
- BAX (PMID 19056168)
- GDF15 (PMID 15180942)
- GPX1 (PMID 18848576)
- PTGS2 (PMID 10485483)

N-(2-cyclohexyloxy-4-nitrophenyl)methanesulfonamide results in increased activity of protein:
- CASP3, CASP8, CASP9 (PMID 12414664)
- ALOX15 (PMID 10904086)
- CDKN1A (PMID 14566837)
- PTGS2 (PMID 12517972)

N-(2-cyclohexyloxy-4-nitrophenyl)methanesulfonamide results in decreased activity of protein:
- CDK2 (PMID 14566837)
- CYP19A1 (PMID 15964185)
- PTGS1 (PMID 15155531)
- PTGS2 (PMID 11059772)

N-(2-cyclohexyloxy-4-nitrophenyl)methanesulfonamide results in increased phosphorylation of protein:
- MAPK1, MAPK3 (PMID 16376453)

N-(2-cyclohexyloxy-4-nitrophenyl)methanesulfonamide analog results in decreased activity of protein:
- CYP19A1 (PMID 16480277)

N-(2-cyclohexyloxy-4-nitrophenyl)methanesulfonamide analog results in decreased expression of mRNA:
- CYP19A1 (PMID 16480277)

N-(2-cyclohexyloxy-4-nitrophenyl)methanesulfonamide results in decreased activity of:
- F2 (PMID 17379757)

N-(2-cyclohexyloxy-4-nitrophenyl)methanesulfonamide results in increased secretion of protein:
- INS (PMID 17192482)

N-(2-cyclohexyloxy-4-nitrophenyl)methanesulfonamide results in increased localization of protein:
- PPARG (PMID 12517972)

N-(2-cyclohexyloxy-4-nitrophenyl)methanesulfonamide results in decreased expression of:
- PTGS2 (PMID 15144595)

Interactions in context:
- Methotrexate inhibits the reaction [N-(2-cyclohexyloxy-4-nitrophenyl)methanesulfonamide results in decreased expression of ABCA1 mRNA] (PMID 19035488)
- ZM 241385 inhibits the reaction [Methotrexate inhibits the reaction [N-(2-cyclohexyloxy-4-nitrophenyl)methanesulfonamide results in decreased expression of ABCA1 mRNA]] (PMID 19035488)
- N-(2-cyclohexyloxy-4-nitrophenyl)methanesulfonamide promotes the reaction [VEGFA protein results in increased expression of ACE protein] (PMID 11158990)
- N-(2-cyclohexyloxy-4-nitrophenyl)methanesulfonamide inhibits the reaction [Tetrachlorodibenzodioxin results in increased expression of ACTA2 protein] (PMID 27697457)
- caffeic acid inhibits the reaction [N-(2-cyclohexyloxy-4-nitrophenyl)methanesulfonamide results in increased activity of ALOX15 protein] (PMID 10904086)
- GATA6 protein inhibits the reaction [N-(2-cyclohexyloxy-4-nitrophenyl)methanesulfonamide results in increased expression of ALOX15 protein] (PMID 11861401)
- [N-(2-cyclohexyloxy-4-nitrophenyl)methanesulfonamide results in increased expression of ALOX15 protein] which results in increased chemical synthesis of 13-hydroxy-9,11-octadecadienoic acid (PMID 11406566)
- [N-(2-cyclohexyloxy-4-nitrophenyl)methanesulfonamide co-treated with Rosiglitazone] results in increased expression of BAX mRNA (PMID 19056168)
- [N-(2-cyclohexyloxy-4-nitrophenyl)methanesulfonamide co-treated with Rosiglitazone] results in increased expression of BAX protein (PMID 19056168)
- [N-(2-cyclohexyloxy-4-nitrophenyl)methanesulfonamide co-treated with Rosiglitazone] results in decreased expression of BCL2 mRNA (PMID 19056168)
- [N-(2-cyclohexyloxy-4-nitrophenyl)methanesulfonamide co-treated with Rosiglitazone] results in decreased expression of BCL2 protein (PMID 19056168)
- N-(2-cyclohexyloxy-4-nitrophenyl)methanesulfonamide inhibits the reaction [Resveratrol results in increased expression of CASP2 mRNA] (PMID 29242151)
- SUMO1 protein affects the reaction [N-(2-cyclohexyloxy-4-nitrophenyl)methanesulfonamide inhibits the reaction [Resveratrol results in increased expression of CASP2 mRNA]] (PMID 29242151)
- N-(2-cyclohexyloxy-4-nitrophenyl)methanesulfonamide inhibits the reaction [Etoposide results in increased cleavage of CASP3 protein] (PMID 21745461)
- PTGS2 protein inhibits the reaction [N-(2-cyclohexyloxy-4-nitrophenyl)methanesulfonamide results in increased activity of CASP3 protein] (PMID 12414664)
- PTGS2 protein inhibits the reaction [N-(2-cyclohexyloxy-4-nitrophenyl)methanesulfonamide results in increased activity of CASP9 protein] (PMID 12414664)
- N-(2-cyclohexyloxy-4-nitrophenyl)methanesulfonamide inhibits the reaction [CAT protein results in decreased abundance of Dinoprostone] (PMID 10899936)
- 8-Bromo Cyclic Adenosine Monophosphate inhibits the reaction [N-(2-cyclohexyloxy-4-nitrophenyl)methanesulfonamide inhibits the reaction [IL1A protein results in increased secretion of CCL2 protein]] (PMID 11230753)
- 8-Bromo Cyclic Adenosine Monophosphate inhibits the reaction [N-(2-cyclohexyloxy-4-nitrophenyl)methanesulfonamide inhibits the reaction [TNF protein results in increased secretion of CCL2 protein]] (PMID 11230753)
- N-(2-cyclohexyloxy-4-nitrophenyl)methanesulfonamide inhibits the reaction [IL1A protein results in increased secretion of CCL2 protein] (PMID 11230753)
- N-(2-cyclohexyloxy-4-nitrophenyl)methanesulfonamide inhibits the reaction [macrophage stimulatory lipopeptide 2 results in increased secretion of CCL2 protein] (PMID 18096868)
- N-(2-cyclohexyloxy-4-nitrophenyl)methanesulfonamide inhibits the reaction [TNF protein results in increased secretion of CCL2 protein] (PMID 11230753)
- N-(2-cyclohexyloxy-4-nitrophenyl)methanesulfonamide inhibits the reaction [Resveratrol results in decreased expression of CCND1 mRNA] (PMID 29242151)
- SUMO1 protein affects the reaction [N-(2-cyclohexyloxy-4-nitrophenyl)methanesulfonamide inhibits the reaction [Resveratrol results in decreased expression of CCND1 mRNA]] (PMID 29242151)
- SUMO1 protein affects the reaction [N-(2-cyclohexyloxy-4-nitrophenyl)methanesulfonamide results in decreased expression of CCND1 mRNA] (PMID 29242151)
- N-(2-cyclohexyloxy-4-nitrophenyl)methanesulfonamide inhibits the reaction [VEGFC protein results in increased expression of CCNE2 protein] (PMID 24184161)
- N-(2-cyclohexyloxy-4-nitrophenyl)methanesulfonamide inhibits the reaction [VEGFC protein results in increased expression of CDK2 protein] (PMID 24184161)
- N-(2-cyclohexyloxy-4-nitrophenyl)methanesulfonamide promotes the reaction [CDKN1A protein results in decreased activity of CDK2 protein] (PMID 14566837)
- PTGS2 protein affects the reaction [N-(2-cyclohexyloxy-4-nitrophenyl)methanesulfonamide results in decreased activity of CDK2 protein] (PMID 14566837)
- 2-(2-amino-3-methoxyphenyl)-4H-1-benzopyran-4-one inhibits the reaction [N-(2-cyclohexyloxy-4-nitrophenyl)methanesulfonamide results in increased expression of CDKN1A mRNA] (PMID 16376453)
- N-(2-cyclohexyloxy-4-nitrophenyl)methanesulfonamide inhibits the reaction [VEGFC protein results in decreased expression of CDKN1B protein] (PMID 24184161)
- [N-(2-cyclohexyloxy-4-nitrophenyl)methanesulfonamide results in decreased activity of PTGS2 protein] inhibits the reaction [CGB3 protein results in increased chemical synthesis of Dinoprost] (PMID 18555068)
- N-(2-cyclohexyloxy-4-nitrophenyl)methanesulfonamide inhibits the reaction [nickel sulfate inhibits the reaction [macrophage stimulatory lipopeptide 2 results in increased secretion of CXCL10 protein]] (PMID 18096868)
- [4-phenylbutyric acid co-treated with N-(2-cyclohexyloxy-4-nitrophenyl)methanesulfonamide] results in decreased expression of CXCL8 protein (PMID 17709599)
- N-(2-cyclohexyloxy-4-nitrophenyl)methanesulfonamide inhibits the reaction [cobaltous chloride results in increased secretion of CXCL8 protein] (PMID 21779360)
- N-(2-cyclohexyloxy-4-nitrophenyl)methanesulfonamide inhibits the reaction [N-Formylmethionine Leucyl-Phenylalanine results in increased expression of CXCL8 protein] (PMID 12946449)
- N-(2-cyclohexyloxy-4-nitrophenyl)methanesulfonamide inhibits the reaction [nickel sulfate promotes the reaction [macrophage stimulatory lipopeptide 2 results in increased secretion of CXCL8 protein]] (PMID 18096868)
- N-(2-cyclohexyloxy-4-nitrophenyl)methanesulfonamide inhibits the reaction [Zymosan analog results in increased expression of CXCL8 protein] (PMID 12946449)
- [N-(2-cyclohexyloxy-4-nitrophenyl)methanesulfonamide results in decreased activity of PTGS2 protein] inhibits the reaction [cobaltous chloride results in increased secretion of CXCL8 protein] (PMID 21533553)
- N-(2-cyclohexyloxy-4-nitrophenyl)methanesulfonamide results in decreased expression of and results in decreased secretion of CXCL8 protein (PMID 17709599)
- N-(2-cyclohexyloxy-4-nitrophenyl)methanesulfonamide inhibits the reaction [LEP protein results in increased expression of CYP19A1 mRNA] (PMID 28571770)
- N-(2-cyclohexyloxy-4-nitrophenyl)methanesulfonamide inhibits the reaction [LEP protein results in increased expression of CYP19A1 protein] (PMID 28571770)
- N-(2-cyclohexyloxy-4-nitrophenyl)methanesulfonamide inhibits the reaction [o,p'-DDT results in increased expression of CYP19A1 mRNA] (PMID 20678559)
- N-(2-cyclohexyloxy-4-nitrophenyl)methanesulfonamide inhibits the reaction [o,p'-DDT results in increased expression of CYP19A1 protein] (PMID 20678559)
- N-(2-cyclohexyloxy-4-nitrophenyl)methanesulfonamide inhibits the reaction [Dinoprostone results in increased expression of CYP1B1 mRNA] (PMID 20093341)
- N-(2-cyclohexyloxy-4-nitrophenyl)methanesulfonamide inhibits the reaction [Dinoprostone results in increased expression of CYP1B1 protein] (PMID 20093341)
- 2-(4-(2-carboxyethyl)phenethylamino)-5'-N-ethylcarboxamidoadenosine inhibits the reaction [N-(2-cyclohexyloxy-4-nitrophenyl)methanesulfonamide results in decreased expression of CYP27A1 mRNA] (PMID 19035488)
- 2-(4-(2-carboxyethyl)phenethylamino)-5'-N-ethylcarboxamidoadenosine inhibits the reaction [N-(2-cyclohexyloxy-4-nitrophenyl)methanesulfonamide results in decreased expression of CYP27A1 protein] (PMID 19035488)
- Methotrexate inhibits the reaction [N-(2-cyclohexyloxy-4-nitrophenyl)methanesulfonamide results in decreased expression of CYP27A1 mRNA] (PMID 19035488)
- Methotrexate inhibits the reaction [N-(2-cyclohexyloxy-4-nitrophenyl)methanesulfonamide results in decreased expression of CYP27A1 protein] (PMID 19035488)
- ZM 241385 inhibits the reaction [Methotrexate inhibits the reaction [N-(2-cyclohexyloxy-4-nitrophenyl)methanesulfonamide results in decreased expression of CYP27A1 mRNA]] (PMID 19035488)
- N-(2-cyclohexyloxy-4-nitrophenyl)methanesulfonamide inhibits the reaction [VEGFA protein results in increased expression of EGR1 mRNA] (PMID 11595463)
- N-(2-cyclohexyloxy-4-nitrophenyl)methanesulfonamide inhibits the reaction [VEGFA protein results in increased expression of EGR1 protein] (PMID 11595463)
- N-(2-cyclohexyloxy-4-nitrophenyl)methanesulfonamide inhibits the reaction [F2 protein results in increased abundance of Thromboxane A2 metabolite] (PMID 10027849)
- N-(2-cyclohexyloxy-4-nitrophenyl)methanesulfonamide inhibits the reaction [F2 protein results in increased abundance of Thromboxane B2] (PMID 10027849)
- [sodium arsenite co-treated with N-(2-cyclohexyloxy-4-nitrophenyl)methanesulfonamide] results in increased localization of and results in increased stability of FASLG protein (PMID 16487513)
- N-(2-cyclohexyloxy-4-nitrophenyl)methanesulfonamide inhibits the reaction [Etoposide results in increased phosphorylation of H2AX protein] (PMID 21745461)
- N-(2-cyclohexyloxy-4-nitrophenyl)methanesulfonamide inhibits the reaction [HGF results in increased activity of MAPK1 protein] (PMID 11981761)
- N-(2-cyclohexyloxy-4-nitrophenyl)methanesulfonamide inhibits the reaction [HGF results in increased activity of MAPK3 protein] (PMID 11981761)
- N-(2-cyclohexyloxy-4-nitrophenyl)methanesulfonamide inhibits the reaction [HGF results in increased expression of MMP9] (PMID 11981761)
- N-(2-cyclohexyloxy-4-nitrophenyl)methanesulfonamide inhibits the reaction [Deferoxamine results in increased expression of HIF1A protein] (PMID 16527254)
- N-(2-cyclohexyloxy-4-nitrophenyl)methanesulfonamide inhibits the reaction [Arsenic Trioxide results in increased expression of HMOX1] (PMID 23649692)
- N-(2-cyclohexyloxy-4-nitrophenyl)methanesulfonamide inhibits the reaction [IL1A protein results in increased abundance of Dinoprostone] (PMID 15167967)
- Dexamethasone inhibits the reaction [N-(2-cyclohexyloxy-4-nitrophenyl)methanesulfonamide results in increased expression of [IL1B protein results in increased expression of PTGS2 protein]] (PMID 12517972)
- N-(2-cyclohexyloxy-4-nitrophenyl)methanesulfonamide inhibits the reaction [cobaltous chloride results in increased secretion of IL1B protein] (PMID 21779360)
- N-(2-cyclohexyloxy-4-nitrophenyl)methanesulfonamide inhibits the reaction [IL1B protein results in increased abundance of Dinoprost] (PMID 16354411)
- N-(2-cyclohexyloxy-4-nitrophenyl)methanesulfonamide inhibits the reaction [IL1B protein results in increased abundance of Dinoprostone] (PMID 12517972, 16354411)
- N-(2-cyclohexyloxy-4-nitrophenyl)methanesulfonamide inhibits the reaction [N-Formylmethionine Leucyl-Phenylalanine results in increased expression of IL1B protein] (PMID 12946449)
- N-(2-cyclohexyloxy-4-nitrophenyl)methanesulfonamide inhibits the reaction [Silicon Dioxide results in increased secretion of IL1B protein] (PMID 19580863)
- N-(2-cyclohexyloxy-4-nitrophenyl)methanesulfonamide inhibits the reaction [Zymosan analog results in increased expression of IL1B protein] (PMID 12946449)
- N-(2-cyclohexyloxy-4-nitrophenyl)methanesulfonamide promotes the reaction [IL1B protein results in increased expression of PTGS2 mRNA] (PMID 12517972)
- N-(2-cyclohexyloxy-4-nitrophenyl)methanesulfonamide results in increased expression of [IL1B protein results in increased expression of PTGS2 protein] (PMID 12517972)
- N-(2-cyclohexyloxy-4-nitrophenyl)methanesulfonamide inhibits the reaction [cobaltous chloride results in increased secretion of IL6 protein] (PMID 21779360)
- N-(2-cyclohexyloxy-4-nitrophenyl)methanesulfonamide inhibits the reaction [N-Formylmethionine Leucyl-Phenylalanine results in increased expression of IL6 protein] (PMID 12946449)
- N-(2-cyclohexyloxy-4-nitrophenyl)methanesulfonamide inhibits the reaction [Silicon Dioxide results in increased secretion of IL6 protein] (PMID 19580863)
- N-(2-cyclohexyloxy-4-nitrophenyl)methanesulfonamide inhibits the reaction [Zymosan analog results in increased expression of IL6 protein] (PMID 12946449)
- N-(2-cyclohexyloxy-4-nitrophenyl)methanesulfonamide promotes the reaction [Lipopolysaccharides results in increased secretion of IL6 protein] (PMID 15379866)
- [N-(2-cyclohexyloxy-4-nitrophenyl)methanesulfonamide results in decreased activity of PTGS2 protein] inhibits the reaction [cobaltous chloride results in increased secretion of IL6 protein] (PMID 21533553)
- N-(2-cyclohexyloxy-4-nitrophenyl)methanesulfonamide promotes the reaction [Arachidonic Acid results in increased secretion of INS protein] (PMID 17192482)
- N-(2-cyclohexyloxy-4-nitrophenyl)methanesulfonamide promotes the reaction [Glucose results in increased secretion of INS protein] (PMID 17192482)
- 2-(2-amino-3-methoxyphenyl)-4H-1-benzopyran-4-one inhibits the reaction [N-(2-cyclohexyloxy-4-nitrophenyl)methanesulfonamide results in increased phosphorylation of MAPK1 protein] (PMID 16376453)
- N-(2-cyclohexyloxy-4-nitrophenyl)methanesulfonamide inhibits the reaction [Hexachlorobenzene results in increased phosphorylation of MAPK1 protein] (PMID 26358519)
- 2-(2-amino-3-methoxyphenyl)-4H-1-benzopyran-4-one inhibits the reaction [N-(2-cyclohexyloxy-4-nitrophenyl)methanesulfonamide results in increased phosphorylation of MAPK3 protein] (PMID 16376453)
- N-(2-cyclohexyloxy-4-nitrophenyl)methanesulfonamide inhibits the reaction [Hexachlorobenzene results in increased phosphorylation of MAPK3 protein] (PMID 26358519)
- N-(2-cyclohexyloxy-4-nitrophenyl)methanesulfonamide inhibits the reaction [anandamide results in increased expression of MMP9 mRNA] (PMID 16330497)
- N-(2-cyclohexyloxy-4-nitrophenyl)methanesulfonamide inhibits the reaction [Dronabinol results in increased expression of MMP9 mRNA] (PMID 16330497)
- N-(2-cyclohexyloxy-4-nitrophenyl)methanesulfonamide inhibits the reaction [methanandamide results in increased expression of MMP9 mRNA] (PMID 16330497)
- N-(2-cyclohexyloxy-4-nitrophenyl)methanesulfonamide inhibits the reaction [methanandamide results in increased expression of MMP9 protein] (PMID 16330497)
- N-(2-cyclohexyloxy-4-nitrophenyl)methanesulfonamide inhibits the reaction [Tetradecanoylphorbol Acetate results in increased activity of MMP9 protein] (PMID 19804834)
- N-(2-cyclohexyloxy-4-nitrophenyl)methanesulfonamide inhibits the reaction [Tetradecanoylphorbol Acetate results in increased expression of MMP9 mRNA] (PMID 19804834)
- N-(2-cyclohexyloxy-4-nitrophenyl)methanesulfonamide inhibits the reaction [Resveratrol results in decreased expression of MYC mRNA] (PMID 29242151)
- SUMO1 protein affects the reaction [N-(2-cyclohexyloxy-4-nitrophenyl)methanesulfonamide inhibits the reaction [Resveratrol results in decreased expression of MYC mRNA]] (PMID 29242151)
- N-(2-cyclohexyloxy-4-nitrophenyl)methanesulfonamide inhibits the reaction [PDGFA results in increased abundance of Dinoprostone] (PMID 19201774)
- N-(2-cyclohexyloxy-4-nitrophenyl)methanesulfonamide inhibits the reaction [PDGFA results in increased abundance of Epoprostenol] (PMID 19201774)
- N-(2-cyclohexyloxy-4-nitrophenyl)methanesulfonamide inhibits the reaction [ciglitazone results in increased expression of PPARA mRNA] (PMID 11840453)
